# amidohydrolase
KEGG ortholog K01436
Symbol: yhaA
EC: 3.5.1.-

Functional classification:
  KEGG Orthology (KO) > Brite Hierarchies > Protein families: metabolism > Peptidases and inhibitors
  Peptidases and inhibitors > Metallo peptidases > Family M20

Genes in model organisms:
  Bacillus subtilis subsp. subtilis 168: yhaA

Cross-references:
  COG: COG1473
